Relations of Homo sapiens KLHL13 in Comparative Toxicogenomics Database, through Pathway Commons
Gene-to-gene relations here were derived automatically, often by joining two papers through a shared chemical. They need not mean that one gene acts on the other.

KLHL13 has its expression controlled by NOG [PMID 27188386]; TGFB1 [PMID 30165855].
KLHL13 is affected by 17beta-estradiol [PMID 30165855]; 3,4-dichloroaniline [PMID 24172598]; 4,4'-sulfonyldiphenol [PMID 31601247]; Copper [PMID 20971185]; Licochalcone B [PMID 33647349]; N(alpha)-methyl-L-tryptophan [PMID 31054353]; S-(1,2-dichlorovinyl)-L-cysteine [PMID 33725128]; acrolein [PMID 32699268, 32845096]; aflatoxin B1 [PMID 19770486, 27153756, 30157460]; alpha-pinene [PMID 32699268]; aristolochic acid A [PMID 33212167]; benzo[a]pyrene [PMID 19770486, 21569818, 27901495, 32234424]; benzo[a]pyrene diol epoxide I [PMID 20382639]; bisphenol A [PMID 22576693, 31601247]; cobalt dichloride [PMID 19320972]; cyclosporin A [PMID 19770486, 27989131]; diuron [PMID 24172598]; dorsomorphin [PMID 27188386]; doxorubicin [PMID 29803840]; fulvestrant [PMID 31601247]; gallic acid [PMID 34408198]; hydrogen peroxide [PMID 20044591]; hydroquinone O-beta-D-glucopyranoside [PMID 17103032]; ivermectin [PMID 32959892]; kojic acid [PMID 16595896].
KLHL13 is affected by lead(0) [PMID 28903495]; nickel atom [PMID 25583101]; ozone [PMID 32699268, 32845096]; phenylmercury acetate [PMID 26272509, 27188386]; propanal [PMID 26079696]; sulforaphane [PMID 31838189]; sunitinib [PMID 31533062]; thapsigargin [PMID 22378314]; trichostatin A [PMID 24935251, 26272509, 27188386]; triclosan [PMID 30510588]; tunicamycin [PMID 22378314]; valproic acid [PMID 17963808, 24935251, 25979313, 28001369, 29154799]; volatile organic compound [PMID 32699268]; zoledronic acid [PMID 24714768].